Tmem50a (MGI:MGI:1919067)
GO-CAM causal activity model. Organism: Mus musculus.

Annotated activities:
- Tmem50a has no recorded molecular function [no data found: GO_REF:0000015]
Other statements:
- Tmem50a (located in cytoplasm) [direct assay: PMID 12459264]
- Tmem50a (located in glial cell projection) [direct assay: PMID 18541381]
- Tmem50a (located in neuronal cell body) [direct assay: PMID 18541381]